MNXR200390: reaction in the MetaNetX namespace

Reaction: (L-ornithyl)adenylate (MNXM1560072) = 3 H(+) (MNXM1) + 3-aminopiperidine-2-one (MNXM483651) + AMP (MNXM728294)
Mass and charge balanced.
Compounds:
- (L-ornithyl)adenylate (MNXM1560072; metacycM:CPD-26476), C15H25N7O8P, charge 1, SMILES NC1=C2N=CN([C@@H]3O[C@H](COP(=O)([O-])OC(=O)[C@@H]([NH3+])CCC[NH3+])[C@@H](O)[C@H]3O)C2=NC=N1
- H(+) (MNXM1; mnx:PROTON), H, charge 1, SMILES [H+]
- 3-aminopiperidine-2-one (MNXM483651; chebi:76341), C5H10N2O, charge 0, SMILES NC1CCCNC1=O
- AMP (MNXM728294; chebi:456215), C10H12N5O7P, charge -2, SMILES NC1=NC=NC2=C1N=CN2[C@@H]1O[C@H](COP(=O)([O-])[O-])[C@@H](O)[C@H]1O

The same reaction in each source database:
- MetaCyc RXN-23919: (L-ornithyl)adenylate => 3-aminopiperidine-2-one + AMP + 2 H+
